Klf9: innate immunity interactions
Curated in InnateDB. Organism: Mus musculus.

Egr2 interacts with Klf9 (physical association; Klf9 dna). chromatin immunoprecipitation assay, CD4-positive helper T cell, lymphoid tissue, PMID 23548837